Pathway figure: Identification of Metabolic Signature Associated with Idiopathic Inflammatory Myopathy Reveals Polyamine Pathway Alteration in Muscle Tissue
Paper: Identification of Metabolic Signature Associated with Idiopathic Inflammatory Myopathy Reveals Polyamine Pathway Alteration in Muscle Tissue. Jihyun Kang, et al. Metabolites. 2022 Oct;12(10):1004. PMC9611268, F4

Caption: IIM-related metabolite alterations and pathways in muscle tissue. (A) Individual scatter plots of significant metabolites related to important pathways in mouse tissue. (B) Overview of altered metabolites related to the skeletal muscle tissue of mice. Red-colored metabolite indicates up-regulation in CIM mice, while blue-colored metabolites represent down-regulation as compared with the control mice. (C) Protein expression and (D) relative quantitative data of ODC-1, SMOX, and tubulin. (* p < 0.05, ** p < 0.005.)
